Purine nucleotide biosynthesis in Shigella boydii serotype 4 (strain Sb227)

Class: Purine metabolism

Regulator: HTH-type transcriptional repressor PurR, gene purR (SBO_1473), UniProt Q321B7
  Function: Is the main repressor of the genes involved in the de novo synthesis of purine nucleotides, regulating purB, purC, purEK, purF, purHD, purL, purMN and guaBA expression. PurR is allosterically activated to bind its cognate DNA by binding the purine corepressors, hypoxanthine or guanine, thereby effecting transcription repression.
